KMT5A (SET domain containing (lysine methyltransferase) 8)
Signalling relations curated in SPIKE. Organism: Homo sapiens.

Upstream: PPARG activates (+) KMT5A by transcription regulation [Okamura 2010, PMID 20592862]
Upstream: SCF activates (+) KMT5A by ubiquitination [Yin 2008, PMID 18418072]
Upstream: DTL inhibits (-) KMT5A by ubiquitination [Abbas 2010, PMID 20932471] [Jrgensen 2011, PMID 21220508]
Downstream: KMT5A inhibits (-) H4 by methylation, acting on H4C15 [Allis 2007, PMID 18022353]
Downstream: KMT5A activates (+) H4 by methylation, acting on H4C15 [Jrgensen 2007, PMID 18166648]
Interacts with: PCNA (IP) [PMID 18319261]; H4C5 [PMID 15933069]